N-(oxo-5,6-dihydrophenanthridin-2-yl)-N,N-dimethylacetamide hydrochloride (part 5 of 5)
Mus musculus, Comparative Toxicogenomics Database, MeSH C434926

- N-(oxo-5,6-dihydrophenanthridin-2-yl)-N,N-dimethylacetamide hydrochloride inhibits the reaction [Hydrogen Peroxide results in increased positive regulation of NAD+ ADP-ribosyltransferase activity], in Microglia, Cells, Cultured (PMID 28322340)
- N-(oxo-5,6-dihydrophenanthridin-2-yl)-N,N-dimethylacetamide hydrochloride inhibits the reaction [[Hydrogen Peroxide results in increased positive regulation of NAD+ ADP-ribosyltransferase activity] which results in increased abundance of Poly Adenosine Diphosphate Ribose], in Photoreceptor Cells, Vertebrate, Cell Line (PMID 31494107)
- N-(oxo-5,6-dihydrophenanthridin-2-yl)-N,N-dimethylacetamide hydrochloride inhibits the reaction [Methylnitronitrosoguanidine results in increased positive regulation of NAD+ ADP-ribosyltransferase activity], in Thymocytes, Cells, Cultured (PMID 17428624)
- N-(oxo-5,6-dihydrophenanthridin-2-yl)-N,N-dimethylacetamide hydrochloride inhibits the reaction [[Oxygen deficiency co-treated with Blood Glucose deficiency] results in increased positive regulation of NAD+ ADP-ribosyltransferase activity], in Anterior Horn Cells (PMID 15696051)
- N-(oxo-5,6-dihydrophenanthridin-2-yl)-N,N-dimethylacetamide hydrochloride inhibits the reaction [Peroxynitrous Acid results in increased positive regulation of NAD+ ADP-ribosyltransferase activity], in Macrophages, Cell Line, Tumor (PMID 12006805)
- N-(oxo-5,6-dihydrophenanthridin-2-yl)-N,N-dimethylacetamide hydrochloride inhibits the reaction [[Peroxynitrous Acid results in increased positive regulation of NAD+ ADP-ribosyltransferase activity] which results in increased abundance of Poly Adenosine Diphosphate Ribose], in Macrophages, Cell Line, Tumor (PMID 12006805)
- N-(oxo-5,6-dihydrophenanthridin-2-yl)-N,N-dimethylacetamide hydrochloride inhibits the reaction [Zinc results in increased positive regulation of NAD+ ADP-ribosyltransferase activity], in Microglia, Cells, Cultured (PMID 28322340)
- N-(oxo-5,6-dihydrophenanthridin-2-yl)-N,N-dimethylacetamide hydrochloride inhibits the reaction [[Dietary Fats co-treated with Dietary Sucrose] results in increased positive regulation of NAD metabolic process], in Liver (PMID 31273855)
- N-(oxo-5,6-dihydrophenanthridin-2-yl)-N,N-dimethylacetamide hydrochloride inhibits the reaction [[[Dietary Fats co-treated with Dietary Sucrose] results in increased positive regulation of NAD metabolic process] which results in decreased abundance of NAD], in Liver (PMID 31273855)
- N-(oxo-5,6-dihydrophenanthridin-2-yl)-N,N-dimethylacetamide hydrochloride inhibits the reaction [Ethanol results in increased positive regulation of NAD metabolic process], in Liver (PMID 29317476)
- N-(oxo-5,6-dihydrophenanthridin-2-yl)-N,N-dimethylacetamide hydrochloride inhibits the reaction [[Ethanol results in increased positive regulation of NAD metabolic process] which results in decreased abundance of NAD], in Liver (PMID 29317476)
- N-(oxo-5,6-dihydrophenanthridin-2-yl)-N,N-dimethylacetamide hydrochloride inhibits the reaction [[oxyhyponitrite results in increased abundance of nitroxyl] which results in increased positive regulation of necrotic cell death], in Thymocytes (PMID 11744336)
- N-(oxo-5,6-dihydrophenanthridin-2-yl)-N,N-dimethylacetamide hydrochloride inhibits the reaction [Peroxynitrous Acid results in increased positive regulation of necrotic cell death], in Thymocytes, Cells, Cultured (PMID 12006805)
- N-(oxo-5,6-dihydrophenanthridin-2-yl)-N,N-dimethylacetamide hydrochloride inhibits the reaction [[Oxygen deficiency co-treated with Blood Glucose deficiency] results in increased positive regulation of neuron death], in Anterior Horn Cells, Motor Neurons (PMID 15696051)
- N-(oxo-5,6-dihydrophenanthridin-2-yl)-N,N-dimethylacetamide hydrochloride inhibits the reaction [[Dietary Fats co-treated with Dietary Sucrose] results in increased positive regulation of neutrophil chemotaxis], in Liver (PMID 31273855)
- N-(oxo-5,6-dihydrophenanthridin-2-yl)-N,N-dimethylacetamide hydrochloride inhibits the reaction [Bleomycin results in increased positive regulation of neutrophil extravasation], in Lung (PMID 26600069)
- N-(oxo-5,6-dihydrophenanthridin-2-yl)-N,N-dimethylacetamide hydrochloride inhibits the reaction [Zymosan results in increased positive regulation of neutrophil extravasation], in Peritoneal Cavity (PMID 11766996)
- N-(oxo-5,6-dihydrophenanthridin-2-yl)-N,N-dimethylacetamide hydrochloride inhibits the reaction [endotoxin, Escherichia coli results in increased positive regulation of nitric oxide biosynthetic process], in Plasma (PMID 11766996)
- N-(oxo-5,6-dihydrophenanthridin-2-yl)-N,N-dimethylacetamide hydrochloride inhibits the reaction [endotoxin, Escherichia coli results in increased positive regulation of nitric oxide biosynthetic process], in Macrophages, Cell Line, Tumor (PMID 12006805)
- N-(oxo-5,6-dihydrophenanthridin-2-yl)-N,N-dimethylacetamide hydrochloride inhibits the reaction [[endotoxin, Escherichia coli results in increased positive regulation of nitric oxide biosynthetic process] which results in increased abundance of Nitrogen Oxides], in Plasma (PMID 11766996)
- N-(oxo-5,6-dihydrophenanthridin-2-yl)-N,N-dimethylacetamide hydrochloride inhibits the reaction [[endotoxin, Escherichia coli results in increased positive regulation of nitric oxide biosynthetic process] which results in increased abundance of Nitrogen Oxides], in Macrophages, Cell Line, Tumor (PMID 12006805)
- N-(oxo-5,6-dihydrophenanthridin-2-yl)-N,N-dimethylacetamide hydrochloride inhibits the reaction [Zymosan results in increased positive regulation of nitric oxide biosynthetic process], in Peritoneal Cavity (PMID 11766996)
- N-(oxo-5,6-dihydrophenanthridin-2-yl)-N,N-dimethylacetamide hydrochloride inhibits the reaction [[Zymosan results in increased positive regulation of nitric oxide biosynthetic process] which results in increased abundance of Nitrogen Oxides], in Peritoneal Cavity (PMID 11766996)
- N-(oxo-5,6-dihydrophenanthridin-2-yl)-N,N-dimethylacetamide hydrochloride inhibits the reaction [Ethanol results in increased positive regulation of organ growth], in Liver (PMID 29317476)
- N-(oxo-5,6-dihydrophenanthridin-2-yl)-N,N-dimethylacetamide hydrochloride inhibits the reaction [[Ascorbic Acid co-treated with Dexamethasone co-treated with beta-glycerophosphoric acid] results in increased positive regulation of osteoblast differentiation], in Mesenchymal Stem Cells, Cells, Cultured (PMID 26492236)
- N-(oxo-5,6-dihydrophenanthridin-2-yl)-N,N-dimethylacetamide hydrochloride inhibits the reaction [[Ascorbic Acid co-treated with Dexamethasone co-treated with beta-glycerophosphoric acid] results in increased positive regulation of osteoblast differentiation], in Osteoblasts, Cell Line (PMID 26492236)
- N-(oxo-5,6-dihydrophenanthridin-2-yl)-N,N-dimethylacetamide hydrochloride promotes the reaction [[Dietary Fats co-treated with Dietary Sucrose] results in increased positive regulation of phosphatidylinositol 3-kinase activity], in Liver (PMID 31273855)
- N-(oxo-5,6-dihydrophenanthridin-2-yl)-N,N-dimethylacetamide hydrochloride inhibits the reaction [Carbon Tetrachloride results in increased positive regulation of release of cytochrome c from mitochondria], in Mitochondria, Liver (PMID 27318789)
- N-(oxo-5,6-dihydrophenanthridin-2-yl)-N,N-dimethylacetamide hydrochloride inhibits the reaction [[MBP protein co-treated with Freund's Adjuvant] results in increased positive regulation of T cell extravasation], in Spinal Cord (PMID 15159442)
- N-(oxo-5,6-dihydrophenanthridin-2-yl)-N,N-dimethylacetamide hydrochloride inhibits the reaction [[Tetradecanoylphorbol Acetate co-treated with Ionomycin] results in increased positive regulation of T cell proliferation], in Mesentery, Lymph Nodes, CD4-Positive T-Lymphocytes (PMID 20634404)
- N-(oxo-5,6-dihydrophenanthridin-2-yl)-N,N-dimethylacetamide hydrochloride results in increased positive regulation of T-helper 2 cell activation, in Spinal Cord (PMID 15159442)
- N-(oxo-5,6-dihydrophenanthridin-2-yl)-N,N-dimethylacetamide hydrochloride inhibits the reaction [NOS3 gene mutant form inhibits the reaction [Methacholine Chloride inhibits the reaction [Phenylephrine results in increased positive regulation of vasoconstriction]]], in Uterine Artery (PMID 22421449)
- N-(oxo-5,6-dihydrophenanthridin-2-yl)-N,N-dimethylacetamide hydrochloride affects protein poly-ADP-ribosylation, in Brain (PMID 24935635)
- N-(oxo-5,6-dihydrophenanthridin-2-yl)-N,N-dimethylacetamide hydrochloride affects protein poly-ADP-ribosylation, in Pancreas (PMID 24935635)
- N-(oxo-5,6-dihydrophenanthridin-2-yl)-N,N-dimethylacetamide hydrochloride affects protein poly-ADP-ribosylation, in Liver (PMID 24935635)
- N-(oxo-5,6-dihydrophenanthridin-2-yl)-N,N-dimethylacetamide hydrochloride affects protein poly-ADP-ribosylation, in Spleen (PMID 24935635)
- N-(oxo-5,6-dihydrophenanthridin-2-yl)-N,N-dimethylacetamide hydrochloride affects protein poly-ADP-ribosylation, in Muscle, Skeletal (PMID 24935635)
- N-(oxo-5,6-dihydrophenanthridin-2-yl)-N,N-dimethylacetamide hydrochloride affects the reaction [Formaldehyde affects protein poly-ADP-ribosylation], in 3T3 Cells (PMID 22479348)
- N-(oxo-5,6-dihydrophenanthridin-2-yl)-N,N-dimethylacetamide hydrochloride affects the reaction [LEPR protein affects protein poly-ADP-ribosylation], in Kidney (PMID 17065336)
- N-(oxo-5,6-dihydrophenanthridin-2-yl)-N,N-dimethylacetamide hydrochloride affects the reaction [LEPR protein affects protein poly-ADP-ribosylation], in Podocytes (PMID 17065336)
- N-(oxo-5,6-dihydrophenanthridin-2-yl)-N,N-dimethylacetamide hydrochloride inhibits the reaction [AGT protein modified form results in increased protein poly-ADP-ribosylation], in Aorta, Abdominal (PMID 30354818)
- N-(oxo-5,6-dihydrophenanthridin-2-yl)-N,N-dimethylacetamide hydrochloride inhibits the reaction [[APOE gene mutant form results in increased susceptibility to Cholesterol, Dietary] which results in increased protein poly-ADP-ribosylation], in Aorta (PMID 18093987)
- N-(oxo-5,6-dihydrophenanthridin-2-yl)-N,N-dimethylacetamide hydrochloride inhibits the reaction [[Dietary Fats results in increased activity of PARP1 protein] which results in increased protein poly-ADP-ribosylation], in Liver (PMID 30165350)
- N-(oxo-5,6-dihydrophenanthridin-2-yl)-N,N-dimethylacetamide hydrochloride inhibits the reaction [Dietary Fats results in increased protein poly-ADP-ribosylation], in Liver (PMID 30165350)
- N-(oxo-5,6-dihydrophenanthridin-2-yl)-N,N-dimethylacetamide hydrochloride inhibits the reaction [Doxorubicin results in increased protein poly-ADP-ribosylation] (PMID 31174020)
- N-(oxo-5,6-dihydrophenanthridin-2-yl)-N,N-dimethylacetamide hydrochloride inhibits the reaction [Ethanol results in increased protein poly-ADP-ribosylation], in Liver (PMID 29317476)
- N-(oxo-5,6-dihydrophenanthridin-2-yl)-N,N-dimethylacetamide hydrochloride inhibits the reaction [Glucose results in increased protein poly-ADP-ribosylation], in Podocytes, Cells, Cultured (PMID 17065336)
- N-(oxo-5,6-dihydrophenanthridin-2-yl)-N,N-dimethylacetamide hydrochloride inhibits the reaction [Hydrogen Peroxide results in increased protein poly-ADP-ribosylation], in Mesenchymal Stem Cells, Cells, Cultured (PMID 26492236)
- N-(oxo-5,6-dihydrophenanthridin-2-yl)-N,N-dimethylacetamide hydrochloride inhibits the reaction [Hydrogen Peroxide results in increased protein poly-ADP-ribosylation], in Osteoblasts, Cell Line (PMID 26492236)
- N-(oxo-5,6-dihydrophenanthridin-2-yl)-N,N-dimethylacetamide hydrochloride inhibits the reaction [Hydrogen Peroxide results in increased protein poly-ADP-ribosylation], in Photoreceptor Cells, Vertebrate, Cell Line (PMID 31494107)
- N-(oxo-5,6-dihydrophenanthridin-2-yl)-N,N-dimethylacetamide hydrochloride inhibits the reaction [Hydrogen Peroxide results in increased protein poly-ADP-ribosylation], in Retina (PMID 31494107)
- N-(oxo-5,6-dihydrophenanthridin-2-yl)-N,N-dimethylacetamide hydrochloride inhibits the reaction [Hydrogen Peroxide results in increased protein poly-ADP-ribosylation], in Myoblasts, Cell Line, Transformed (PMID 26218895)
- N-(oxo-5,6-dihydrophenanthridin-2-yl)-N,N-dimethylacetamide hydrochloride inhibits the reaction [Lipopolysaccharides results in increased protein poly-ADP-ribosylation], in Lung (PMID 11818323)
- N-(oxo-5,6-dihydrophenanthridin-2-yl)-N,N-dimethylacetamide hydrochloride inhibits the reaction [Oleic Acid results in increased protein poly-ADP-ribosylation], in Liver, Cell Line, Tumor (PMID 30165350)
- N-(oxo-5,6-dihydrophenanthridin-2-yl)-N,N-dimethylacetamide hydrochloride inhibits the reaction [[Oleic Acid results in increased protein poly-ADP-ribosylation] which results in increased activity of PARP1 protein], in Liver, Cell Line, Tumor (PMID 30165350)
- N-(oxo-5,6-dihydrophenanthridin-2-yl)-N,N-dimethylacetamide hydrochloride inhibits the reaction [[PDE6A protein mutant form results in increased activity of PARP1 protein] which results in increased protein poly-ADP-ribosylation], in Photoreceptor Cells (PMID 27551530)
- N-(oxo-5,6-dihydrophenanthridin-2-yl)-N,N-dimethylacetamide hydrochloride inhibits the reaction [PDE6A protein mutant form results in increased protein poly-ADP-ribosylation], in Photoreceptor Cells (PMID 27551530)
- N-(oxo-5,6-dihydrophenanthridin-2-yl)-N,N-dimethylacetamide hydrochloride inhibits the reaction [PRPH2 gene mutant form results in increased protein poly-ADP-ribosylation], in Photoreceptor Cells, Vertebrate (PMID 28723922)
- N-(oxo-5,6-dihydrophenanthridin-2-yl)-N,N-dimethylacetamide hydrochloride inhibits the reaction [[Streptozocin results in increased activity of PARP1 protein] which results in increased protein poly-ADP-ribosylation], in Bone Marrow Cells (PMID 27288104)
- N-(oxo-5,6-dihydrophenanthridin-2-yl)-N,N-dimethylacetamide hydrochloride inhibits the reaction [Streptozocin results in increased protein poly-ADP-ribosylation], in Bone Marrow Cells (PMID 27288104)
- [N-(oxo-5,6-dihydrophenanthridin-2-yl)-N,N-dimethylacetamide hydrochloride results in decreased activity of PARP1 protein] which results in decreased protein poly-ADP-ribosylation, in Fetus, Oligodendroglia, Cells, Cultured (PMID 28600955)
- [N-(oxo-5,6-dihydrophenanthridin-2-yl)-N,N-dimethylacetamide hydrochloride results in decreased activity of PARP1 protein] which results in decreased protein poly-ADP-ribosylation, in Oligodendroglia, Cells, Cultured (PMID 28600955)
- N-(oxo-5,6-dihydrophenanthridin-2-yl)-N,N-dimethylacetamide hydrochloride results in decreased protein poly-ADP-ribosylation, in Retina (PMID 31494107)
- N-(oxo-5,6-dihydrophenanthridin-2-yl)-N,N-dimethylacetamide hydrochloride results in decreased protein poly-ADP-ribosylation, in Photoreceptor Cells, Vertebrate, Cell Line (PMID 31494107)
- N-(oxo-5,6-dihydrophenanthridin-2-yl)-N,N-dimethylacetamide hydrochloride results in decreased protein poly-ADP-ribosylation, in NIH 3T3 Cells (PMID 26636673)
- N-(oxo-5,6-dihydrophenanthridin-2-yl)-N,N-dimethylacetamide hydrochloride results in decreased protein poly-ADP-ribosylation, in Fibroblasts, Cell Line (PMID 26636673)
- N-(oxo-5,6-dihydrophenanthridin-2-yl)-N,N-dimethylacetamide hydrochloride results in decreased protein poly-ADP-ribosylation, in Neural Stem Cells, Cell Line, Tumor (PMID 26636673)
- N-(oxo-5,6-dihydrophenanthridin-2-yl)-N,N-dimethylacetamide hydrochloride results in decreased protein poly-ADP-ribosylation, in Fetus, Oligodendroglia, Cells, Cultured (PMID 28600955)
- N-(oxo-5,6-dihydrophenanthridin-2-yl)-N,N-dimethylacetamide hydrochloride results in decreased protein poly-ADP-ribosylation, in Oligodendroglia, Cells, Cultured (PMID 28600955)
- N-(oxo-5,6-dihydrophenanthridin-2-yl)-N,N-dimethylacetamide hydrochloride results in increased proton motive force-driven mitochondrial ATP synthesis, in Bone Marrow, Macrophages (PMID 30502458)
- N-(oxo-5,6-dihydrophenanthridin-2-yl)-N,N-dimethylacetamide hydrochloride inhibits the reaction [Glucose results in increased reactive oxygen species biosynthetic process], in Podocytes, Cells, Cultured, Intracellular Space (PMID 17065336)
- N-(oxo-5,6-dihydrophenanthridin-2-yl)-N,N-dimethylacetamide hydrochloride inhibits the reaction [IFNG results in increased reactive oxygen species biosynthetic process], in Microglia, Cell Line, Intracellular Space (PMID 24476502)
- N-(oxo-5,6-dihydrophenanthridin-2-yl)-N,N-dimethylacetamide hydrochloride inhibits the reaction [Lipopolysaccharides results in increased reactive oxygen species biosynthetic process], in Microglia, Cell Line, Intracellular Space (PMID 24476502)
- N-(oxo-5,6-dihydrophenanthridin-2-yl)-N,N-dimethylacetamide hydrochloride affects regulation of mitochondrial membrane potential, in Neuroglia, Cells, Cultured (PMID 24935635)
- N-(oxo-5,6-dihydrophenanthridin-2-yl)-N,N-dimethylacetamide hydrochloride inhibits the reaction [Glucose affects regulation of mitochondrial membrane potential], in Podocytes, Cells, Cultured, Mitochondrial Membranes (PMID 17065336)
- N-(oxo-5,6-dihydrophenanthridin-2-yl)-N,N-dimethylacetamide hydrochloride inhibits the reaction [Hydrogen Peroxide affects regulation of mitochondrial membrane potential], in Myoblasts, Cell Line, Transformed (PMID 26218895)
- N-(oxo-5,6-dihydrophenanthridin-2-yl)-N,N-dimethylacetamide hydrochloride affects the reaction [Hydrogen Peroxide affects regulation of protein phosphorylation], in Photoreceptor Cells, Vertebrate, Cell Line (PMID 31494107)
- N-(oxo-5,6-dihydrophenanthridin-2-yl)-N,N-dimethylacetamide hydrochloride results in increased response to antineoplastic agent, in Melanocytes, Cell Line, Tumor (PMID 31133874)
- [N-(oxo-5,6-dihydrophenanthridin-2-yl)-N,N-dimethylacetamide hydrochloride results in increased response to antineoplastic agent] which results in increased susceptibility to Cisplatin, in Melanocytes, Cell Line, Tumor (PMID 31133874)
- [N-(oxo-5,6-dihydrophenanthridin-2-yl)-N,N-dimethylacetamide hydrochloride results in increased response to antineoplastic agent] which results in increased susceptibility to Temozolomide, in Melanocytes, Cell Line, Tumor (PMID 31133874)
- [Metronidazole co-treated with Tetracycline co-treated with bismuth tripotassium dicitrate] promotes the reaction [N-(oxo-5,6-dihydrophenanthridin-2-yl)-N,N-dimethylacetamide hydrochloride results in decreased response to bacterium], in Gastric Mucosa (PMID 20634404)
- N-(oxo-5,6-dihydrophenanthridin-2-yl)-N,N-dimethylacetamide hydrochloride results in decreased response to bacterium, in Spleen, CD4-Positive T-Lymphocytes (PMID 20634404)
- N-(oxo-5,6-dihydrophenanthridin-2-yl)-N,N-dimethylacetamide hydrochloride results in decreased response to bacterium, in Mesentery, Lymph Nodes, CD4-Positive T-Lymphocytes (PMID 20634404)
- N-(oxo-5,6-dihydrophenanthridin-2-yl)-N,N-dimethylacetamide hydrochloride results in decreased response to bacterium, in Gastric Mucosa (PMID 20634404)
- [N-(oxo-5,6-dihydrophenanthridin-2-yl)-N,N-dimethylacetamide hydrochloride results in decreased response to bacterium] which results in decreased expression of IFNG protein, in Mesentery, Lymph Nodes, CD4-Positive T-Lymphocytes (PMID 20634404)
- [N-(oxo-5,6-dihydrophenanthridin-2-yl)-N,N-dimethylacetamide hydrochloride results in decreased response to bacterium] which results in decreased expression of IFNG protein, in Spleen, CD4-Positive T-Lymphocytes (PMID 20634404)
- [N-(oxo-5,6-dihydrophenanthridin-2-yl)-N,N-dimethylacetamide hydrochloride results in decreased response to bacterium] which results in decreased T-helper 1 cell lineage commitment, in CD4-Positive T-Lymphocytes (PMID 20634404)
- N-(oxo-5,6-dihydrophenanthridin-2-yl)-N,N-dimethylacetamide hydrochloride results in decreased response to cyclophosphamide, in Blood (PMID 11766996)
- N-(oxo-5,6-dihydrophenanthridin-2-yl)-N,N-dimethylacetamide hydrochloride results in decreased response to heat, in Liver (PMID 18091544)
- [N-(oxo-5,6-dihydrophenanthridin-2-yl)-N,N-dimethylacetamide hydrochloride results in decreased response to heat] which results in decreased abundance of Poly Adenosine Diphosphate Ribose, in Liver (PMID 18091544)
- [N-(oxo-5,6-dihydrophenanthridin-2-yl)-N,N-dimethylacetamide hydrochloride results in decreased response to heat] which results in decreased expression of IL1B protein, in Liver (PMID 18091544)
- [N-(oxo-5,6-dihydrophenanthridin-2-yl)-N,N-dimethylacetamide hydrochloride results in decreased response to heat] which results in decreased expression of MPO protein, in Liver (PMID 18091544)
- N-(oxo-5,6-dihydrophenanthridin-2-yl)-N,N-dimethylacetamide hydrochloride results in decreased response to wounding, in Brain (PMID 28642177)
- N-(oxo-5,6-dihydrophenanthridin-2-yl)-N,N-dimethylacetamide hydrochloride results in decreased response to wounding, in Cerebral Cortex (PMID 25668593)
- [N-(oxo-5,6-dihydrophenanthridin-2-yl)-N,N-dimethylacetamide hydrochloride results in decreased response to wounding] which results in decreased expression of ICAM1 protein, in Brain (PMID 28642177)
- [N-(oxo-5,6-dihydrophenanthridin-2-yl)-N,N-dimethylacetamide hydrochloride results in decreased response to wounding] which results in decreased expression of IL1B protein, in Brain (PMID 28642177)
- [N-(oxo-5,6-dihydrophenanthridin-2-yl)-N,N-dimethylacetamide hydrochloride results in decreased response to wounding] which results in decreased expression of MMP9 protein, in Cerebral Cortex (PMID 25668593)
- [N-(oxo-5,6-dihydrophenanthridin-2-yl)-N,N-dimethylacetamide hydrochloride results in decreased response to wounding] which results in decreased expression of MPO protein, in Cerebral Cortex (PMID 25668593)
- [N-(oxo-5,6-dihydrophenanthridin-2-yl)-N,N-dimethylacetamide hydrochloride results in decreased response to wounding] which results in decreased expression of NOS2 protein, in Brain (PMID 28642177)
- [N-(oxo-5,6-dihydrophenanthridin-2-yl)-N,N-dimethylacetamide hydrochloride results in decreased response to wounding] which results in decreased expression of PARP1 protein, in Brain (PMID 28642177)
- [N-(oxo-5,6-dihydrophenanthridin-2-yl)-N,N-dimethylacetamide hydrochloride results in decreased response to wounding] which results in decreased expression of PTGS2 protein, in Brain (PMID 28642177)
- [N-(oxo-5,6-dihydrophenanthridin-2-yl)-N,N-dimethylacetamide hydrochloride results in decreased response to wounding] which results in decreased expression of RELA protein, in Brain (PMID 28642177)
- [N-(oxo-5,6-dihydrophenanthridin-2-yl)-N,N-dimethylacetamide hydrochloride results in decreased response to wounding] which results in decreased expression of RELA protein, in Cerebral Cortex (PMID 25668593)
- [N-(oxo-5,6-dihydrophenanthridin-2-yl)-N,N-dimethylacetamide hydrochloride results in decreased response to wounding] which results in decreased expression of TNF protein, in Brain (PMID 28642177)
- [N-(oxo-5,6-dihydrophenanthridin-2-yl)-N,N-dimethylacetamide hydrochloride results in decreased response to wounding] which results in increased expression of CAST protein, in Brain (PMID 28642177)
- [N-(oxo-5,6-dihydrophenanthridin-2-yl)-N,N-dimethylacetamide hydrochloride results in decreased response to wounding] which results in increased expression of ITGB1 protein, in Cerebral Cortex (PMID 25668593)
- [N-(oxo-5,6-dihydrophenanthridin-2-yl)-N,N-dimethylacetamide hydrochloride results in decreased response to wounding] which results in increased expression of LAMA1 protein, in Cerebral Cortex (PMID 25668593)
- [N-(oxo-5,6-dihydrophenanthridin-2-yl)-N,N-dimethylacetamide hydrochloride results in decreased response to wounding] which results in increased expression of NFKBIA protein, in Brain (PMID 28642177)
- [N-(oxo-5,6-dihydrophenanthridin-2-yl)-N,N-dimethylacetamide hydrochloride results in decreased response to wounding] which results in increased expression of OCLN protein, in Cerebral Cortex (PMID 25668593)
- [[Metronidazole co-treated with Tetracycline co-treated with bismuth tripotassium dicitrate] results in increased response to xenobiotic stimulus] which results in increased susceptibility to N-(oxo-5,6-dihydrophenanthridin-2-yl)-N,N-dimethylacetamide hydrochloride, in Stomach (PMID 20634404)
- N-(oxo-5,6-dihydrophenanthridin-2-yl)-N,N-dimethylacetamide hydrochloride inhibits the reaction [PRPH2 gene mutant form results in increased retinal cell apoptotic process], in Photoreceptor Cells, Vertebrate (PMID 28723922)
- N-(oxo-5,6-dihydrophenanthridin-2-yl)-N,N-dimethylacetamide hydrochloride inhibits the reaction [Doxorubicin results in decreased sperm motility], in Spermatozoa (PMID 31174020)
- [Dietary Fats co-treated with N-(oxo-5,6-dihydrophenanthridin-2-yl)-N,N-dimethylacetamide hydrochloride] results in decreased triglyceride biosynthetic process, in Liver (PMID 27984176)
- N-(oxo-5,6-dihydrophenanthridin-2-yl)-N,N-dimethylacetamide hydrochloride inhibits the reaction [Ethanol results in increased triglyceride biosynthetic process], in Liver (PMID 27984176)
- N-(oxo-5,6-dihydrophenanthridin-2-yl)-N,N-dimethylacetamide hydrochloride inhibits the reaction [Ethanol results in decreased triglyceride homeostasis], in Liver (PMID 29317476)
- N-(oxo-5,6-dihydrophenanthridin-2-yl)-N,N-dimethylacetamide hydrochloride inhibits the reaction [Ethanol results in decreased triglyceride homeostasis], in Plasma (PMID 29317476)
- N-(oxo-5,6-dihydrophenanthridin-2-yl)-N,N-dimethylacetamide hydrochloride inhibits the reaction [[Ethanol results in decreased triglyceride homeostasis] which results in increased abundance of Triglycerides], in Liver (PMID 29317476)
- N-(oxo-5,6-dihydrophenanthridin-2-yl)-N,N-dimethylacetamide hydrochloride inhibits the reaction [[Ethanol results in decreased triglyceride homeostasis] which results in increased abundance of Triglycerides], in Plasma (PMID 29317476)
- N-(oxo-5,6-dihydrophenanthridin-2-yl)-N,N-dimethylacetamide hydrochloride results in increased wound healing, in Skin (PMID 25014793)
